# Neutral trehalase (NTH1, YDR001C, UniProt P32356); also called Alpha,alpha-trehalase, Alpha,alpha-trehalose glucohydrolase

Organism: Saccharomyces cerevisiae S288C
EC: 3.2.1.28
Location: Cytoplasm
General function: Involved in catalytic activity
Specific function: Alpha,alpha-trehalose + H(2)O = 2 D-glucose

## Reactions
Trehalose + water <=> D-Glucose
water + Trehalose => D-Glucose

## Pathways
Starch and sucrose metabolism (PW002481); Starch and sucrose metabolism (ec00500)

## Metabolites
Trehalose; D-Glucose; water

## Gene Ontology
Component: intracellular part; cytoplasm; cell part
Function: ion binding; cation binding; metal ion binding; hydrolase activity; calcium ion binding; hydrolase activity, acting on glycosyl bonds; hydrolase activity, hydrolyzing O-glycosyl compounds; trehalase activity; catalytic activity; alpha,alpha-trehalase activity; binding
Process: metabolic process; trehalose catabolic process; oligosaccharide metabolic process; disaccharide metabolic process; primary metabolic process; trehalose metabolic process; carbohydrate metabolic process

## References
PMID 8444853, PMID 7821816, PMID 9169867, PMID 2507544, PMID 14562106, PMID 15665377, PMID 17330950, PMID 17287358, PMID 17563356, PMID 18407956